iIS312_Epimastigote: Oxidative Phosphorylation
Organism: Trypanosoma cruzi Dm28c
8 reactions and 20 genes.

- 5 H+ [mitochondria] + NADH [mitochondria] + Ubiquinone 6 C39H58O4 [mitochondria] => 4 H+ [cytosol] + NAD+ [mitochondria] + Ubiquinol 6 C39H60O4 [mitochondria]. NADHdehydrogenase,mitochondrial, encoded by TCDM_07055.
- H+ + NADH + Ubiquinone 6 C39H58O4 => NAD+ + Ubiquinol 6 C39H60O4 in the mitochondria. NADH dehydrogenase  mitochondrial (EC 1.6.99.3), encoded by TCDM_02932.
- H+ [cytosol] + NADH [cytosol] + Ubiquinone 6 C39H58O4 [mitochondria] => NAD+ [cytosol] + Ubiquinol 6 C39H60O4 [mitochondria]. NADH dehydrogenase  cytosolicmitochondrial (EC 1.6.99.3), encoded by TCDM_02932.
- O2 + 2 Ubiquinol 6 C39H60O4 => 2 H2O + 2 Ubiquinone 6 C39H58O4 in the mitochondria. Alternativeoxidase, encoded by TCDM_02901.
- ADP C10H12N5O10P2 [mitochondria] + 3 H+ [cytosol] + Phosphate [mitochondria] => ATP C10H12N5O13P3 [mitochondria] + H2O [mitochondria] + 2 H+ [mitochondria]. ATP synthase  mitochondrial (EC 3.6.3.14), encoded by (TCDM_02498 or TCDM_04173 or TCDM_08665) and TCDM_03646 and TCDM_04251 and (TCDM_06394 or TCDM_06395 or TCDM_08090) and TCDM_07023 and TCDM_11273 and TCDM_14522.
- FADH2 + Ubiquinone 6 C39H58O4 <=> FAD + Ubiquinol 6 C39H60O4 in the mitochondria. Succinate dehydrogenase  ubiquinone 6   mitochondrial (EC 1.3.5.1), encoded by TCDM_06962.
- 2 Ferricytochrome c C42H52FeN8O6S2 [mitochondria] + 1.5 H+ [mitochondria] + Ubiquinol 6 C39H60O4 [mitochondria] => 2 Ferrocytochrome c C42H53FeN8O6S2 [mitochondria] + 3.5 H+ [cytosol] + Ubiquinone 6 C39H58O4 [mitochondria]. Ubiquinol-6cytochromecreductase, encoded by TCDM_03402 and TCDM_07981.
- 4 Ferrocytochrome c C42H53FeN8O6S2 [mitochondria] + 10 H+ [mitochondria] + O2 [mitochondria] => 4 Ferricytochrome c C42H52FeN8O6S2 [mitochondria] + 2 H2O [mitochondria] + 6 H+ [cytosol]. Cytochromecoxidase,mitochondrial, encoded by (TCDM_00967 or TCDM_05651) and TCDM_05015.